Gluconeogenesis in Bdellovibrio bacteriovorus (strain ATCC 15356 / DSM 50701 / NCIMB 9529 / HD100)

Class: Carbohydrate biosynthesis

Member: Triosephosphate isomerase, gene tpiA (Bd1051), UniProt Q6MP18, EC 5.3.1.1
  D-glyceraldehyde 3-phosphate = dihydroxyacetone phosphate [RHEA:18585]
  Location: Cytoplasm
  Function: Involved in the gluconeogenesis. Catalyzes stereospecifically the conversion of dihydroxyacetone phosphate (DHAP) to D-glyceraldehyde-3-phosphate (G3P).
  Evidence for the pathway: by sequence model
